MNXR144403: N-acetylglucosaminyldiphosphoundecaprenol N-acetyl-beta-D-mannosaminyltransferase

Reaction: UDP-N-acetyl-alpha-D-mannosamine (MNXM1101258) + N-Acetyl-D-glucosaminyldiphosphotetradecan (MNXM168458) = UDP (MNXM1102128) + N-Acetyl-beta-D-mannosaminyl-1,4-N-acetyl-D-glucosaminyldiphosphotetradecan (MNXM168451)
Not balanced or not checked.
Compounds:
- UDP-N-acetyl-alpha-D-mannosamine (MNXM1101258; chebi:68623), C17H25N3O17P2, charge -2, SMILES CC(=O)N[C@@H]1[C@@H](OP(=O)([O-])OP(=O)([O-])OC[C@H]2O[C@@H](N3C=CC(=O)NC3=O)[C@H](O)[C@@H]2O)O[C@H](CO)[C@@H](O)[C@@H]1O
- N-Acetyl-D-glucosaminyldiphosphotetradecan (MNXM168458; sabiorkM:28917)
- UDP (MNXM1102128; chebi:58223), C9H11N2O12P2, charge -3, SMILES O=C1C=CN([C@@H]2O[C@H](COP(=O)([O-])OP(=O)([O-])[O-])[C@@H](O)[C@H]2O)C(=O)N1
- N-Acetyl-beta-D-mannosaminyl-1,4-N-acetyl-D-glucosaminyldiphosphotetradecan (MNXM168451; sabiorkM:28916)
EC numbers: 2.4.1.187 (N-acetylglucosaminyldiphosphoundecaprenol N-acetyl-beta-D-mannosaminyltransferase)

The same reaction in each source database:
- SABIO-RK 13520: UDP-N-acetyl-D-mannosamine + N-Acetyl-D-glucosaminyldiphosphotetradecan = UDP + N-Acetyl-beta-D-mannosaminyl-1,4-N-acetyl-D-glucosaminyldiphosphotetradecan
